Reaction: Oxidized reactive black 5 + 2 H2O = O2 + Reactive black 5
Not balanced or not checked.
Compounds:
- Oxidized reactive black 5 (MNXM1099638; sabiorkM:30014)
- H2O (WATER; mnx:WATER), H2O, charge 0, SMILES [H]O[H]
- O2 (MNXM735438; chebi:15379), O2, charge 0, SMILES O=O
- Reactive black 5 (MNXM819667; sabiorkM:30015), C26H21N5Na4O19S6, charge 0, SMILES NC1=C2C(=O)/C(=N\NC3=CC=C(S(=O)(=O)CCOS(=O)(=O)[O-])C=C3)C(S(=O)(=O)[O-])=CC2=CC(S(=O)(=O)[O-])=C1/N=N/C1=CC=C(S(=O)(=O)CCOS(=O)(=O)[O-])C=C1.[Na+].[Na+].[Na+].[Na+]

The same reaction in each source database:
- SABIO-RK: O2 + Reactive black 5 = 2 H2O + Oxidized reactive black 5

Names: laccase
EC numbers: 1.10.3.2 (laccase)
Source identifiers: SABIO-RK 15822
MetaNetX MNXR195204
